Organism: Debaryomyces hansenii (strain ATCC 36239 / CBS 767 / BCRC 21394 / JCM 1990 / NBRC 0083 / IGC 2968) (Yeast) (Torulaspora hansenii)

Member: Ubiquinone biosynthesis protein COQ4, mitochondrial, gene COQ4 (DEHA2G15796g), UniProt Q6BHU2, EC 4.1.1.130
  a 4-hydroxy-3-methoxy-5-(all-trans-polyprenyl)benzoate + H(+) = a 2-methoxy-6-(all-trans-polyprenyl)phenol + CO2 [RHEA:81179]
  Cofactors: Zn(2+)
  Location: Mitochondrion inner membrane; Peripheral membrane protein; Matrix side
  Function: Lyase that catalyzes the C1-decarboxylation of 4-hydroxy-3-methoxy-5-(all-trans-polyprenyl)benzoic acid into 2-methoxy-6-(all-trans-polyprenyl)phenol during ubiquinone biosynthesis.
  Evidence for the pathway: by sequence model

Pathway: ubiquinone biosynthesis (cofactor biosynthesis) in Debaryomyces hansenii (strain ATCC 36239 / CBS 767 / BCRC 21394 / JCM 1990 / NBRC 0083 / IGC 2968) (Yeast) (Torulaspora hansenii).
